Relations of Homo sapiens ESD in Recon X, through Pathway Commons
Pathway Commons derived these pairs by rule from the database's reactions. Any PMIDs belong to those reactions, and may not test the pair.

ESD catalyses a step that follows the step catalysed by ACSS1 [PMID 4140137, 4190298, 4436331, 8460164]; ACSS2 [PMID 4140137, 4190298, 4436331, 8460164]; ACSS3 [PMID 4140137, 4190298, 4436331, 8460164]; ADH1A [PMID 4436331, 8460164]; ADH1B [PMID 4436331, 8460164]; ADH1C [PMID 4436331, 8460164]; ADH4 [PMID 4436331, 8460164]; ADH5 [PMID 4436331, 8460164, 12484756]; ADH6 [PMID 4436331, 8460164]; ADH7 [PMID 4436331, 8460164]; CYP4F8 [PMID 4436331, 8460164, 10405341]; ENTPD1 [PMID 31912, 237878, 4380255, 4436331, 8460164, 8981046 and 3 more]; ENTPD2 [PMID 31912, 237878, 4380255, 4436331, 8460164, 8981046 and 3 more]; ENTPD3 [PMID 31912, 237878, 4380255, 4436331, 8460164, 8981046 and 3 more]; ENTPD8 [PMID 31912, 237878, 4380255, 4436331, 8460164, 8981046 and 3 more]; GPX2 [PMID 4436331, 8460164, 15802613, 17015272, 17015273]; GPX4 [PMID 4436331, 8460164, 15802613, 17015272, 17015273]; GSR [PMID 4436331, 8460164, 10708558]; GSS [PMID 4436331, 8460164]; HADH [PMID 4436331, 8460164, 10727395]; HAGH [PMID 4436331, 8460164, 8550579, 15117945]; HSD17B10 [PMID 4436331, 8460164, 10727395]; HSD17B4 [PMID 4436331, 8460164, 10727395]; MECR [PMID 4436331, 8460164, 9639574, 15845418, 16600197]; MTHFD1 [PMID 4436331, 8460164].
ESD catalyses a step that follows the step catalysed by NME1 [PMID 1968061, 3511062, 4436331, 8460164]; NME1-NME2 [PMID 1968061, 3511062, 4436331, 8460164]; NME2 [PMID 1968061, 3511062, 4436331, 8460164]; NME3 [PMID 1968061, 3511062, 4436331, 8460164]; NME4 [PMID 1968061, 3511062, 4436331, 8460164]; NME5 [PMID 1968061, 3511062, 4436331, 8460164]; NME6 [PMID 1968061, 3511062, 4436331, 8460164]; NME7 [PMID 1968061, 3511062, 4436331, 8460164]; PECR [PMID 4436331, 8460164, 9639574, 15845418, 16600197]; PKLR [PMID 1968061, 3511062, 4436331, 8460164]; PKM [PMID 1968061, 3511062, 4436331, 8460164]; SLC7A9 [PMID 4436331, 8460164, 11076394, 11076396, 12739169, 14579113]; TUBA8 [PMID 4436331, 8460164, 10727395].
ESD catalyses a step that precedes the step catalysed by ACSS1 [PMID 4140137, 4190298, 4436331, 8460164]; ACSS2 [PMID 4140137, 4190298, 4436331, 8460164, 10843999]; ACSS3 [PMID 4140137, 4190298, 4436331, 8460164]; ADH1A [PMID 4436331, 8460164]; ADH1B [PMID 4436331, 8460164]; ADH1C [PMID 4436331, 8460164]; ADH4 [PMID 4436331, 8460164]; ADH5 [PMID 4436331, 8460164]; ADH6 [PMID 4436331, 8460164]; ADH7 [PMID 4436331, 8460164]; ALDH1L1 [PMID 4436331, 8460164]; ENTPD1 [PMID 31912, 237878, 4380255, 4436331, 8460164, 8981046 and 3 more]; ENTPD2 [PMID 31912, 237878, 4380255, 4436331, 8460164, 8981046 and 3 more]; ENTPD3 [PMID 31912, 237878, 4380255, 4436331, 8460164, 8981046 and 3 more]; ENTPD8 [PMID 31912, 237878, 4380255, 4436331, 8460164, 8981046 and 3 more]; GGT1 [PMID 4436331, 8460164, 15469854]; GLO1 [PMID 4436331, 7684374, 8449929, 8460164]; GPX2 [PMID 4436331, 8428933, 8460164, 15802613, 17015272, 17015273]; GPX4 [PMID 4436331, 7476373, 8460164, 15802613, 17015272, 17015273 and 1 more]; HADH [PMID 4436331, 8460164, 10727395]; HSD17B10 [PMID 4436331, 8460164, 10727395]; HSD17B4 [PMID 4436331, 8460164, 10727395]; MECR [PMID 4436331, 8460164, 9639574, 15845418, 16600197]; MTHFD1 [PMID 1881876, 4436331, 8460164]; NME1 [PMID 1968061, 3511062, 4436331, 8460164].
ESD catalyses a step that precedes the step catalysed by NME1-NME2 [PMID 1968061, 3511062, 4436331, 8460164]; NME2 [PMID 1968061, 3511062, 4436331, 8460164]; NME3 [PMID 1968061, 3511062, 4436331, 8460164]; NME4 [PMID 1968061, 3511062, 4436331, 8460164]; NME5 [PMID 1968061, 3511062, 4436331, 8460164]; NME6 [PMID 1968061, 3511062, 4436331, 8460164]; NME7 [PMID 1968061, 3511062, 4436331, 8460164]; PECR [PMID 4436331, 8460164, 9639574, 15845418, 16600197]; PKLR [PMID 1968061, 3511062, 4436331, 8460164]; PKM [PMID 1968061, 3511062, 4436331, 8460164]; SLC26A4 [PMID 4436331, 8460164, 12759755]; SLC7A9 [PMID 4436331, 8460164, 11076394, 11076396, 12739169, 14579113]; TUBA8 [PMID 4436331, 8460164, 10727395].
ESD controls consumption of S-formylglutathionate(1-) [PMID 4436331, 8460164]; formate [PMID 4436331, 8460164]; glutathionate(1-) [PMID 4436331, 8460164].
ESD controls production of S-formylglutathionate(1-) [PMID 4436331, 8460164]; formate [PMID 3770744, 4436331, 4768551, 8460164]; glutathionate(1-) [PMID 4436331, 8460164].